Organism: Clostridium kluyveri (strain NBRC 12016)

Sub-pathway: spermidine from putrescine
Step 1 of 1: Polyamine aminopropyltransferase, gene speE (CKR_2795), UniProt B9E5S1, EC 2.5.1.16
  S-adenosyl 3-(methylsulfanyl)propylamine + putrescine = S-methyl-5'-thioadenosine + spermidine + H(+) [RHEA:12721]
  Location: Cytoplasm
  Evidence for the pathway: by sequence model

Pathway: spermidine biosynthesis (amine and polyamine biosynthesis) in Clostridium kluyveri (strain NBRC 12016).
